Cryopyrin associated periodic syndrome
KEGG disease H00282
Category: Immune system disease

Cryopyrin associated periodic syndrome (CAPS) arise from mutations in the NLRP3 gene that encodes cryopyrin. These are autosomal dominant inherited diseases characterized by recurrent inflammatory episodes. The pathogenic mechanism of these syndromes is attributed to increased activation of the NLRP3 inflammasome, resulting in aberrantly high production of IL-1beta.

Genes:
  NLRP3 (NLR family pyrin domain containing 3)

Pathways:
  NOD-like receptor signaling pathway (hsa04621)
  C-type lectin receptor signaling pathway (hsa04625)

Drugs:
  Anakinra
  Rilonacept
  Canakinumab

Subgroups:
  Muckle-Wells syndrome (MWS)
  Familial cold autoinflammatory syndrome (FCAS)
  CINCA syndrome

Classification:
  Human diseases in ICD-11 classification > 04 Diseases of the immune system > Autoinflammatory disorders > 4A60  Monogenic autoinflammatory syndromes

Cross-references:
  ICD-11: 4A60.1
  MeSH: D056587
  OMIM: 191900 120100 607115

References:
  MUCKLE TJ and WELLSM. Urticaria, deafness, and amyloidosis: a new heredo-familial syndrome. Q J Med 31:235-48 (1962)
  Hoffman HM et al. Mutation of a new gene encoding a putative pyrin-like protein causes familial cold autoinflammatory syndrome and Muckle-Wells syndrome. Nat Genet 29:301-5 (2001) doi:10.1038/ng756
  Aksentijevich I et al. De novo CIAS1 mutations, cytokine activation, and evidence for genetic heterogeneity in patients with neonatal-onset multisystem inflammatory disease (NOMID): a new member of the expanding family of pyrin-associated autoinflammatory diseases. Arthritis Rheum 46:3340-8 (2002) doi:10.1002/art.10688
  Neven B et al. Molecular basis of the spectral expression of CIAS1 mutations associated with phagocytic cell-mediated autoinflammatory disorders CINCA/NOMID, MWS, and FCU. Blood 103:2809-15 (2004) doi:10.1182/blood-2003-07-2531
  Neven B et al. Cryopyrinopathies: update on pathogenesis and treatment. Nat Clin Pract Rheumatol 4:481-9 (2008) doi:10.1038/ncprheum0874
  Hoffman HM et al. Familial cold autoinflammatory syndrome: phenotype and genotype of an autosomal dominant periodic fever. J Allergy Clin Immunol 108:615-20 (2001) doi:10.1067/mai.2001.118790
